Organism: Clostridium phytofermentans ISDg
Source: RegPrecise 3
Regulator type: RNA regulatory element
Size: 2 genes in 2 operons
Method: comparative genomics reconstruction; positions are relative to the first gene's start codon

Regulated operons:
Operon thrZ
  Element: AAGAAAAGCAATGAC... at -298 (score 93.7)
  thrZ: Threonyl-tRNA synthetase (EC 6.1.1.3)
Operon thrS
  Element: ATAATACGTTGATGA... at -309 (score 97.1)
  thrS: Threonyl-tRNA synthetase (EC 6.1.1.3)

Regulon: T-box(Thr) regulon
Biological process: Amino acid metabolism
Effector: Thr-tRNA
Regulator family: RF00230
Regulog: T-box(Thr) - Clostridiaceae
